Pathway figure: USPs and Nrf2 signaling pathway
Paper: Ubiquitin-specific protease: an emerging key player in cardiomyopathy. Danlei Li, et al. Cell Commun Signal. 2025;23(NA). PMC11921692, F3
Automatic matches of the figure's words to Homo sapiens gene names (unchecked): USP8, USP13, USP7, USP15, USP16, USP25, KEAP1, CUL3, RBX1, USP11, USP29

Caption: USPs and Nrf2 signaling pathway. The key components of the Nrf2 pathway are Nrf2, Keap1 and CUL3 scaffold protein (with Rbx1). CUL3 and Keap1 form dimers for the E3 ubiquitin ligase complex, which binds to one Nrf2 with two binding motifs (DLG and ETGE) and degrades Nrf2 protein. Phosphorylation of p62 remarkedly increases the binding affinity of P62 with Keap1, leading the separation of Nrf2 from Keap1 and accumulation of cytoplasmic Nrf2. Nrf2 is then translocated into nucleus and targets ARE genes. Nrf2, Nuclear factor erythro2-related factor 2 (NFE2L2); Keap1, Kelch-like ECH-associating protein 1; CUL3, Cullin 3; Rbx1, Ring box protein 1; ARE, antioxidant response element; USP, Ubiquitin-specific protease; Ub, ubiquitin; P, phosphorylation
